Reaction: a reduced flavin (MNXM728238) + 7alpha-hydroxycholest-4-en-3-one (MNXM730346) + O2 (MNXM735438) = an oxidized flavin (MNXM729100) + 7alpha,12alpha-dihydroxycholest-4-en-3-one (MNXM741570) + H2O (WATER)
Not balanced or not checked.

The same reaction in each source database:
- MetaCyc: 7alpha-hydroxycholest-4-en-3-one + a reduced [NADPH-hemoprotein reductase] + dioxygen => 7alpha,12alpha-dihydroxycholest-4-en-3-one + an oxidized [NADPH-hemoprotein reductase] + H2O

Names: 5beta-cholestane-3alpha,7alpha-diol 12alpha-hydroxylase
EC numbers: 1.14.14.139 (5beta-cholestane-3alpha,7alpha-diol 12alpha-hydroxylase)
Source identifiers: MetaCyc 1.14.13.95-RXN
MetaNetX MNXR148989
